# DVL2
Organism: Homo sapiens

Complexes listed under this subunit:
DVL2, FRAT2 [KEGG-MEDICUS]
DVL2, FRAT1 [KEGG-MEDICUS]
DVL2, FZD4 x2 [PDB; PDB:8wm9, PDB:8wma]
DVL2 x2 [PDB; PDB:5lnp, PDB:3cc0, PDB:5suz, PDB:3cbx, PDB:4wip, PDB:3cby, PDB:5suy]
DVL2-INVS-NPHP4-RPGRIP1L complex: DVL2, NPHP4, RPGRIP1L, INVS [CORUM; PMID 22927466]